Enzyme: 4-dimethylallyltryptophan synthase
EC 2.5.1.34
Class: Transferases > Transferring alkyl or aryl groups, other than methyl groups > Transferring alkyl or aryl groups, other than methyl groups (only sub-subclass identified to date)
Systematic name: prenyl-diphosphate:L-tryptophan 4-prenyltransferase
Also called: dimethylallylpyrophosphate:L-tryptophan dimethylallyltransferase; dimethylallyltryptophan synthetase; dimethylallylpyrophosphate:tryptophan dimethylallyl transferase; DMAT synthetase; 4-(gamma,gamma-dimethylallyl)tryptophan synthase; tryptophan dimethylallyltransferase; dimethylallyl-diphosphate:L-tryptophan 4-dimethylallyltransferase

[Reaction]
* prenyl diphosphate + L-tryptophan = diphosphate + 4-(3-methylbut-2-en-1-yl)-L-tryptophan

[Reactions in KEGG]
* Tryptophan + Dimethylallyl diphosphate <=> Dimethylallyltryptophan + Diphosphate (R02943)
* Dimethylallyl diphosphate + L-Tryptophan <=> Diphosphate + 4-(3-Methylbut-2-enyl)-L-tryptophan (R01657)

[Substrates]
* prenyl diphosphate; L-tryptophan

[Products]
* diphosphate; 4-(3-methylbut-2-en-1-yl)-L-tryptophan

[Pathways]
* Indole alkaloid biosynthesis (map00901)
* Metabolic pathways (map01100)
* Biosynthesis of secondary metabolites (map01110)

[Orthologs]
* tryptophan 4-dimethylallyltransferase (FGAPT2, K14130)

[History]
* EC 2.5.1.34 created 1984, modified 2010

[References]
* Lee SL et al. Purification and properties of dimethylallylpyrophosphate:tryptopharm dimethylallyl transferase, the first enzyme of ergot alkaloid biosynthesis in Claviceps. sp. SD 58. Arch Biochem Biophys 177:84-94 (1976) PMID:999297
